Curated chemical-gene interactions, Comparative Toxicogenomics Database
Organism: Cavia porcellus

The compound results in increased activity of protein:
- AHR (PMID 25654323)

Compound: 1,2,3,6,7,8-hexachlorodibenzodioxin (MeSH C046838)
